ARSK: pathway-derived functional interactions
Reactome functional interaction network. Organism: Homo sapiens.

ARSK is functionally linked, without direction, to [catalysis, inhibition] SUMF1.
ARSK is inhibited by (-) [inhibition] SUMF2.